N-acetylglucosaminyl transferase (UDP-N-acetylglucosamine--N-acetylmuramyl-(pentapeptide) pyrophosphoryl-undecaprenol N-acetylglucosamine transferase, murG, UniProt P17443)

Organism: Escherichia coli K-12
EC: 2.4.1.227

Reactions catalysed
Undecaprenyl-diphospho-N-acetylmuramoyl-L-alanyl-D-glutamyl-meso-2,6-diaminopimeloyl-D-alanyl-D-alanine + Uridine diphosphate-N-acetylglucosamine => Uridine 5'-diphosphate + Hydrogen Ion + ditrans,octacis-undecaprenyldiphospho-N-acetyl-(N-acetylglucosaminyl)muramoyl-L-alanyl-γ-D-glutamyl-meso-2,6-diaminopimeloyl-D-alanyl-D-alanine
N-Acetylmuramoyl-L-alanyl-D-glutamyl-meso-2,6-diaminopimelyl-D-alanyl-D-alanine-diphosphoundecaprenol + Uridine diphosphate-N-acetylglucosamine => Undecaprenyl-diphospho-N-acetylmuramoyl-(N-acetylglucosamine)-L-alanyl-D-glutaminyl-meso-2,6-diaminopimeloyl-D-alanyl-D-alanine + Uridine 5'-diphosphate + Hydrogen Ion

Reactions it takes part in
transferase in peptidoglycan synthesis => N-acetylglucosaminyl transferase

Function
Involved in undecaprenyldiphospho-muramoylpentapeptide beta-N-acetylglucosaminyltransferase activity. Cell wall formation. Catalyzes the transfer of a GlcNAc subunit on undecaprenyl-pyrophosphoryl-MurNAc-pentapeptide (lipid intermediate I) to form undecaprenyl-pyrophosphoryl-MurNAc- (pentapeptide)GlcNAc (lipid intermediate II).